Relations of Homo sapiens PDZK1 in Comparative Toxicogenomics Database, through Pathway Commons
This database curates links between chemicals and genes. Its gene-to-gene pairs are inferred by rule, often only because both genes are linked to the same chemical, so the cited papers may not show a direct effect.

PDZK1 has its expression controlled by ESR1 [PMID 18310284]; ESR2 [PMID 18310284, 20404318]; PPARA [PMID 16197558]; PPARD [PMID 16197558]; PPARG [PMID 16197558]; TGFB1 [PMID 30165855].
PDZK1 is affected by 17alpha-ethynylestradiol [PMID 14605097]; 17beta-estradiol [PMID 14605097, 14699072, 15159206, 15757668, 16393665, 19167446 and 10 more]; 2,2',4,4'-Tetrabromodiphenyl ether [PMID 30796839]; 2,3,7,8-tetrachlorodibenzodioxine [PMID 18061397, 19619570, 19770486, 19901195, 21215274, 21998131 and 1 more]; 2,4-dibromophenyl 2,4,6-tribromophenyl ether [PMID 30796839]; 4-nonylphenol [PMID 14605097, 16393665]; 4-octylphenol [PMID 14605097]; Clofop [PMID 16197558]; Enterolactone [PMID 19167446]; GW 501516 [PMID 16197558]; O-methyleugenol [PMID 32234424]; Resveratrol [PMID 19167446]; Tetrachlorobisphenol A [PMID 33582643, 36190352]; acrylamide [PMID 32763439]; afimoxifene [PMID 19901195]; aldehyde [PMID 25014914]; arsenite(3-) [PMID 31646340]; benzo[a]pyrene [PMID 18061397, 19770486, 22316170, 26238291, 27901495, 32234424]; benzo[a]pyrene diol epoxide I [PMID 20382639, 26238291]; bis(2-ethylhexyl) phthalate [PMID 31163220]; bisphenol A [PMID 28711546, 30816183, 30903817, 32528016, 34585602, 36232920]; butanal [PMID 26079696]; cadmium atom [PMID 31646340]; ciglitazone [PMID 16197558]; clomiphene [PMID 26865669].
PDZK1 is affected by copper(II) chloride [PMID 17211630]; copper(II) sulfate [PMID 19549813]; cosmetic [PMID 33325755]; coumestrol [PMID 18310284, 19167446]; daidzein [PMID 15757668]; dicrotophos [PMID 28302478]; diethylstilbestrol [PMID 14605097, 15159206, 26865669]; dinophysistoxin 1 [PMID 28939011]; dioxygen [PMID 25536518]; estriol [PMID 14605097, 15159206]; estrone [PMID 15159206, 26865669]; flame retardant [PMID 33325755]; fluorotelomer alcohol [PMID 16393665]; fulvestrant [PMID 14605097, 26865669, 31646340]; gefitinib [PMID 36190352]; genistein [PMID 15757668, 26865669]; hexestrol [PMID 26865669]; hydrogen peroxide [PMID 20044591]; hydroquinone O-beta-D-glucopyranoside [PMID 17103032]; isotretinoin [PMID 20436886]; menadione [PMID 20044591]; mestranol [PMID 26865669]; methylmercury chloride [PMID 28001369]; nickel atom [PMID 24768652]; nickel sulfate [PMID 22714537].
PDZK1 is affected by paracetamol [PMID 21420995, 22230336, 29067470]; pentanal [PMID 26079696]; perfluorononanoic acid [PMID 32588087]; perfluorooctanoic acid [PMID 33325755]; phenobarbital [PMID 19159669]; phytoestrogen [PMID 33325755]; plasticiser [PMID 33325755]; poly(ethylene glycol) [PMID 24888373]; propanal [PMID 26079696]; raloxifene hydrochloride [PMID 21185374, 26865669]; silicon dioxide [PMID 23806026, 25895662]; sodium arsenite [PMID 22714537, 29301061, 34032870, 37682722]; tamoxifen [PMID 14605097]; urethane [PMID 28818685]; valproic acid [PMID 27188386]; wortmannin [PMID 36190352]; zoledronic acid [PMID 24714768].